PRLR (Homo sapiens): relations recorded in Comparative Toxicogenomics Database
Pathway Commons computed the links between genes from records about chemicals. Many just mean that two genes share a chemical or a treatment in the cited papers.

PRLR has its expression controlled by PIK3CA [PMID 20453058].
PRLR has its state changed by ADRA1A [PMID 6197504, 20030735]; ADRA1B [PMID 6197504, 20030735]; ADRA1D [PMID 6197504, 20030735]; ADRA2A [PMID 6197504, 20030735]; ADRA2B [PMID 6197504, 20030735]; ADRA2C [PMID 6197504, 20030735]; AGT [PMID 6197504, 18331727]; AKT1 [PMID 6197504, 16094411]; ATOX1 [PMID 6197504, 32278528]; ATP2B1 [PMID 6197504, 16452157]; ATP2B4 [PMID 6197504, 16452157]; ATP7A [PMID 6197504, 11350187, 14985339, 15467011, 15923132, 21336677 and 5 more]; ATP7B [PMID 6197504, 16549536, 24368744, 24522273, 32278528]; BDKRB1 [PMID 6197504]; BDKRB2 [PMID 6197504, 15363968, 17571167, 18054572]; C5 [PMID 6197504, 19284563, 19346296]; CA1 [PMID 12915731, 23720494]; CASR [PMID 6197504, 17041782, 19781536, 21562303]; CAV3 [PMID 6197504, 21294223]; CCL11 [PMID 6197504, 10984371]; CCL13 [PMID 6197504, 10984371]; CCL2 [PMID 6197504, 10984371, 16771778]; CCL5 [PMID 6197504, 10984371]; CCL7 [PMID 6197504, 10984371]; CCR10 [PMID 6197504, 12055238].
PRLR has its state changed by CCR4 [PMID 6197504, 12055238]; CCR8 [PMID 6197504, 12055238]; CCR9 [PMID 6197504, 12055238]; CD28 [PMID 6197504, 14607919]; CHRM1 [PMID 6197504, 12456425]; CHRNA7 [PMID 6197504, 21051662, 21715663]; CHRNB2 [PMID 6197504, 21715663]; CLDN3 [PMID 6197504, 23053666]; CLDN4 [PMID 6197504, 23053666]; CXCL10 [PMID 6197504, 25833952]; CXCL12 [PMID 6197504, 10984371, 11872090]; CXCL2 [PMID 6197504, 25833952]; CXCL5 [PMID 6197504, 25833952]; CXCL8 [PMID 6197504, 10984371, 11298490, 15748943]; CXCL9 [PMID 6197504, 12517959, 25833952]; CXCR1 [PMID 6197504, 11298490, 12055238]; CXCR2 [PMID 6197504, 11298490, 25833952]; CXCR3 [PMID 6197504, 12055238, 12517959, 25833952]; CXCR4 [PMID 6197504, 12055238]; CXCR5 [PMID 6197504, 12055238]; CYP2E1 [PMID 6197504, 19028543]; CYSLTR1 [PMID 6197504, 8014876, 9934474, 10391245, 10462554, 10509933 and 6 more]; CYSLTR2 [PMID 6197504, 11093801]; EDN1 [PMID 6197504, 19429182]; EGF [PMID 1502195, 6197504, 11527950, 12915731].
PRLR has its state changed by F2 [PMID 2125206, 6197504, 22244921]; F2RL1 [PMID 6197504, 16793902, 17571167]; F2RL3 [PMID 6197504, 16702038]; GPBAR1 [PMID 6197504, 23022524]; HCAR3 [PMID 6197504, 19237584]; HRH1 [PMID 2419744, 6197504, 11238657, 19443731, 32061592]; HRH4 [PMID 6197504, 11181941, 17507084]; HSPA1B [PMID 12915731, 16513158]; IFNA1 [PMID 12915731, 16005709]; IFNA13 [PMID 12915731, 16005709]; IFNG [PMID 6197504, 12915731, 19306086, 23747339, 26609140]; IL1A [PMID 1502195, 9278552, 12915731]; IL1B [PMID 1502195, 6197504, 12915731, 23747339]; IL6 [PMID 6197504, 12915731, 16513158, 20471814, 21333594, 24576911]; ITPR1 [PMID 6197504, 17241155]; KCNN4 [PMID 6197504, 14985237]; KDR [PMID 6197504]; KNG1 [PMID 6197504, 10535458, 15363968, 18054572]; LEP [PMID 6197504, 10965932, 12915731]; MCOLN1 [PMID 12915731, 20864526]; MIR182 [PMID 12915731, 22045813]; MIR183 [PMID 12915731, 22045813]; MIR96 [PMID 12915731, 22045813]; MTHFR [PMID 6197504, 24583748]; NBDY [PMID 12915731, 23720494].
PRLR has its state changed by NGB [PMID 12915731, 19154338]; OR1D2 [PMID 6197504, 21454470]; P2RX3 [PMID 6197504, 12694404]; P2RX7 [PMID 6197504]; P2RY1 [PMID 6197504, 12694404]; P2RY2 [PMID 6197504]; P2RY4 [PMID 6197504, 12694404]; PAFAH1B1 [PMID 6197504, 15001556]; PDGFB [PMID 6197504, 19576918]; PKD1 [PMID 6197504, 15001556]; PKD2 [PMID 6197504, 15001556]; PLA2G1B [PMID 6197504, 15528384]; PON2 [PMID 6197504, 16141008]; PPCDC [PMID 12915731, 23720494]; PRKCE [PMID 6197504, 16793902]; PRKD1 [PMID 6197504, 15471852]; PSEN1 [PMID 12915731, 21239495]; PTGDR2 [PMID 6197504, 16256979]; PTGIR [PMID 6197504]; PTH [PMID 6197504, 16094769]; RYR1 [PMID 6197504, 16372898, 18719443, 19191329]; SCO1 [PMID 6197504, 21563821]; SCO2 [PMID 6197504, 21563821, 23345593]; SCT [PMID 1220513, 6197504]; SELENBP1 [PMID 6197504, 23720494].
PRLR has its state changed by SLC11A2 [PMID 6197504, 12915731, 19306086, 23764342]; SLC30A1 [PMID 12915731, 18615482]; SLC30A10 [PMID 6197504, 22926781, 24576911, 26628504, 28860195]; SLC30A2 [PMID 12915731, 17065149, 17126599, 17349999, 19494234, 19496757]; SLC30A3 [PMID 12915731, 17349999]; SLC30A5 [PMID 12915731, 17234632]; SLC30A8 [PMID 12915731, 16984975]; SLC31A1 [PMID 6197504, 25594011, 32278528]; SLC31A2 [PMID 6197504, 24522273]; SLC39A1 [PMID 11301334, 12888280, 12915731, 14525987, 15322118, 17126599 and 1 more]; SLC39A14 [PMID 6197504, 24576911, 28860195]; SLC39A4 [PMID 12801924, 12915731, 14709598, 15322118, 17126599, 17202136]; SLC39A6 [PMID 12839489, 12915731, 17126599, 18272141]; SLC39A8 [PMID 12915731, 18390834]; SLC40A1 [PMID 6197504, 22178646]; SMIM1 [PMID 6197504, 23720494]; SPHK1 [PMID 6197504]; STIM1 [PMID 6197504, 18439569]; TF [PMID 6197504, 8782865]; TGFA [PMID 6197504, 9263032, 11527950]; TGFB1 [PMID 6197504, 15703175]; TNF [PMID 6197504, 7532385, 12915731, 16513158, 18704935, 19306086 and 2 more]; TRPA1 [PMID 6197504, 17314320, 17684094, 19507004]; TRPC1 [PMID 6197504, 24953315]; TRPC6 [PMID 6197504, 11535132, 14551041, 21562303].
PRLR has its state changed by TRPM2 [PMID 6197504, 22036725]; TRPM7 [PMID 6197504, 12915731, 19515901, 30770447]; TRPV1 [PMID 6197504, 11606325, 16597917, 17332266, 17508023, 19602228]; TRPV2 [PMID 6197504]; TRPV4 [PMID 6197504, 18355916]; TRPV5 [PMID 6197504, 12915731, 23747339, 23968883]; TRPV6 [PMID 6197504, 12915731, 17292493, 19996302, 21146870, 30170189]; UROD [PMID 6197504, 16325539]; VEGFA [PMID 6197504, 14551041, 30524369].
PRLR is affected by (-)-epigallocatechin 3-gallate [PMID 22079256]; 1,1,1-Trichloro-2-(o-chlorophenyl)-2-(p-chlorophenyl)ethane [PMID 33728745]; 14-Deoxy-11,12-didehydroandrographolide [PMID 22101062]; 17beta-estradiol [PMID 16202921, 17121429, 19484750, 20660070, 21795739, 23373633 and 4 more]; Butylparaben [PMID 17121429]; CGP 52608 [PMID 28238834]; Ca ++ [PMID 6197504]; Copper [PMID 6197504]; DDT [PMID 33728745]; Glyphosate [PMID 31295307]; Manganese [PMID 6197504]; O-methyleugenol [PMID 32234424]; Vincristine [PMID 23649840]; Zinc deficiency [PMID 12915731]; arsenite(3-) [PMID 23974009]; azaspiracid [PMID 20547569]; benzo[a]pyrene [PMID 19770486, 22316170, 27901495, 32234424]; bis(2-ethylhexyl) phthalate [PMID 19850644, 31163220]; bisphenol A [PMID 32145629, 32387340, 34585602]; cadmium atom [PMID 21120746]; calcitriol [PMID 26485663]; chromium(6+) [PMID 30690063]; clothianidin [PMID 29044138]; curcumin [PMID 18421014]; cyclosporin A [PMID 19770486, 21865292, 25562108].
PRLR is affected by entinostat [PMID 27188386]; ethyl methanesulfonate [PMID 23649840]; ethylenediaminetetraacetic acid [PMID 6197504]; folic acid [PMID 21867686, 25629700]; formaldehyde [PMID 27905399, 28937961]; hydrogen peroxide [PMID 18951874]; latrunculin A [PMID 20547569]; magnesium atom [PMID 6197504]; methyl methanesulfonate [PMID 23649840]; methylparaben [PMID 17121429]; nickel atom [PMID 25583101]; paracetamol [PMID 18544908, 29067470]; potassium chromate [PMID 22079256, 22714537]; progesterone [PMID 16107292, 20660070, 20864642, 33728745]; sodium arsenite [PMID 22714537]; sulforaphane [PMID 26833863]; testosterone [PMID 25603467, 33359661, 33728745]; theophylline [PMID 18951874]; thimerosal [PMID 27188386]; urethane [PMID 28818685].
PRLR is in a complex with GH1; PRL [PMID 16556730]; RORA.